Regulon: PerR regulon
Organism: Lactobacillus salivarius subsp. salivarius UCC118
Source: RegPrecise 3
Regulator type: Transcription factor
Regulation mode: repressor
Size: 7 genes in 5 operons
Method: comparative genomics reconstruction; positions are relative to the first gene's start codon
Biological process: Manganese homeostasis; Oxidative stress response; Iron homeostasis
Effector: Iron ion, (Fe2+); Manganese ion, (Mn2+); Hydrogen peroxide
Regulator family: FUR
Regulator locus tag: LSL_1367
Regulog: PerR - Lactobacillaceae

Regulated operons:
- pcl2-pcl1. Site: TTATAATTTTTCTAA at -38 (score 5.5). Genes: pcl2 (LSL_0409): Predicted membrane protein; pcl1 (LSL_0410): Predicted membrane protein.
- perR. Site: TTATAAAAGTTATAA at -33 (score 4.8). Genes: perR (LSL_1367): Peroxide stress response transcriptional regulator PerR, Fur family.
- ycnB. Site: TTACAAAAATTCTAA at -64 (score 4.6). Genes: ycnB (LSL_1578): Predicted permease.
- ybbL-ybbM. Site: TTATAATTTTTCTAA at -38 (score 5.5). Genes: ybbL (LSL_1684): Predicted ABC transporter, ATP-binding protein; ybbM (LSL_1683): Predicted ABC transporter, permease protein.
- cadA. Site: TTATAATTTTTCTAA at -93 (score 5.5). Genes: cadA (LSL_0169): Predicted cation-transporting ATP-ase.
